MNXR206209: reaction in the MetaNetX namespace

Reaction: 2 S-adenosyl-L-homocysteine + CO2 + Precorrin 8 + 2 H(+) = 2 S-adenosyl-L-methionine + Precorrin 6B
Mass and charge balanced.
Compounds:
- S-adenosyl-L-homocysteine (MNXM1102167; chebi:57856), C14H20N6O5S, charge 0, SMILES NC1=NC=NC2=C1N=CN2[C@@H]1O[C@H](CSCC[C@H]([NH3+])C(=O)[O-])[C@@H](O)[C@H]1O
- CO2 (MNXM13; chebi:16526), CO2, charge 0, SMILES O=C=O
- Precorrin 8 (MNXM1560732; vmhM:pre8), C45H53N4O14, charge -7, SMILES CC1=C(CCC(=O)[O-])C2=N[C@@]1(C)CC1=N/C(=C(/C)C3=N[C@@](C)(C4N=C([C@H]2C)[C@](C)(CCC(=O)[O-])[C@H]4CC(=O)[O-])[C@@](C)(CC(=O)[O-])[C@@H]3CCC(=O)[O-])[C@@](C)(CC(=O)[O-])[C@@H]1CCC(=O)[O-]
- H(+) (MNXM1; mnx:PROTON), H, charge 1, SMILES [H+]
- S-adenosyl-L-methionine (MNXM1363767; chebi:59789), C15H23N6O5S, charge 1, SMILES C[S+](CC[C@H]([NH3+])C(=O)[O-])C[C@H]1O[C@@H](N2C=NC3=C2N=CN=C3N)[C@H](O)[C@@H]1O
- Precorrin 6B (MNXM1560731; vmhM:pre6b), C44H49N4O16, charge -7, SMILES C[C@@]1(CC(=O)[O-])C2=NC(=C1CCC(=O)[O-])C[C@]1(C)N=C(CC3=NC([C@H](CC(=O)[O-])[C@@]3(C)CCC(=O)[O-])[C@]3(C)N/C(=C/2)[C@@H](CCC(=O)[O-])[C@]3(C)CC(=O)O)C(CCC(=O)[O-])=C1CC(=O)[O-]

The same reaction in each source database:
- VMH PC6YM: 2 S-Adenosyl-L-methionine + Precorrin 6B => 2 h + Carbon dioxide + 2 S-Adenosyl-L-homocysteine + Precorrin 8
